LYR motif-containing protein 4
KEGG ortholog K22069
Symbol: LYRM4

[Diseases]
Combined oxidative phosphorylation deficiency (H00891)

[Functional classification]
KEGG Orthology (KO) > Brite Hierarchies > Protein families: genetic information processing > Mitochondrial biogenesis
Mitochondrial biogenesis > Mitochondrial quality control factors > Regulator of mitochondrial biogenesis > Proteins involved in Fe-S cluster biogenesis

[Genes in model organisms]
Homo sapiens (human): LYRM4
Mus musculus (house mouse): Lyrm4
Drosophila melanogaster (fruit fly): bcn92
Saccharomyces cerevisiae (budding yeast): ISD11
Arabidopsis thaliana (thale cress): AT5G61220
Rattus norvegicus (rat): Lyrm4
Danio rerio (zebrafish): lyrm4a, lyrm4b
Oryza sativa japonica (Japanese rice): 4345028, 4348587

[References]
Shan Y et al. Mitochondrial frataxin interacts with ISD11 of the NFS1/ISCU complex and multiple mitochondrial chaperones. Hum Mol Genet 16:929-41 (2007) PMID:17331979
